One subsystem of iE2348C_1286, a genome-scale metabolic model of Escherichia coli O127:H6 str. E2348/69: 1 reaction and 5 genes.

reaction | equation | compartment | EC | gene rule | PMID
Salmochelin S4 Fe III transport via ton system extracellular | H+ [periplasm] + Salmochelin-S4-Fe-III [extracellular space] -> H+ [cytosol] + Salmochelin-S4-Fe-III [periplasm] | several | - | (E2348C_RS02555 or E2348C_RS12320) and (E2348C_RS07335 and E2348C_RS17675 and E2348C_RS17680) | -

Subsystem: Transport Outer Membrane